Organism: Homo sapiens

Regulation collected from pathway and interaction resources:
CLK1 (Dual specificity protein kinase CLK1) acts on [this gene product] [HPRD, PhosphoPoint, SPIKE; PMID 16169070]
MYC (Myc proto-oncogene protein) activates [this gene product] [SPIKE; PMID 17093053]
Signalling regulators without a cited paper, each activates [this gene product]: PCSK1 [Wang]
hsa-miR-128a targets the mRNA of [this gene product] [miRTarBase; PMID 34007135]
hsa-miR-212-3p targets the mRNA of [this gene product] [miRTarBase; PMID 33869063]
hsa-miR-27a targets the mRNA of [this gene product] [miRTarBase; PMID 37884644]
hsa-miR-30a-3p targets the mRNA of [this gene product] [miRTarBase; PMID 35438415]
Binding partners, no direction known: B3GNT4 [HPRD, SPIKE; PMID 16169070]; C1orf174 [HPRD, SPIKE; PMID 16169070, 17145710]; CIAO1 [HPRD, SPIKE; PMID 16169070]; DCK [HPRD, SPIKE; PMID 16169070]; DCTN2 [HPRD, SPIKE; PMID 16169070]; DEXI [HPRD, SPIKE; PMID 16169070]; EFTUD2 [HPRD, SPIKE; PMID 16169070]; EIF2B3 [HPRD, SPIKE; PMID 16169070]; EIF3J [HPRD, SPIKE; PMID 16169070]; ELAC2 [HPRD, SPIKE; PMID 16169070]; FLOT1 [HPRD, SPIKE; PMID 16169070]; FTH1 [HPRD, SPIKE; PMID 16169070]; GEMIN7 [HPRD, SPIKE; PMID 16169070]; GRIK5 [HPRD, SPIKE; PMID 16169070]; LSM12 [HPRD, SPIKE; PMID 16169070, 17145710]; MED22 [HPRD, SPIKE; PMID 16169070]; NIPSNAP3A [HPRD, SPIKE; PMID 16169070]; NRSN2 [HPRD, SPIKE; PMID 16169070, 17145710]; RACK1 [HPRD, SPIKE; PMID 16169070]; RPA2 [HPRD, SPIKE; PMID 16169070]; RPL13A [HPRD, SPIKE; PMID 16169070]; SLC35B2 [HuRI, IntAct; PMID 32296183]; SLC40A1 [HPRD, SPIKE; PMID 16169070]; SYT1 [HPRD, SPIKE; PMID 16169070]; ZFAND3 [HPRD, SPIKE; PMID 16169070]

Intercellular roles and location: ecm, extracellular, intracellular, transmembrane

Target: GOLM1
Identifier: Q8NBJ4
Protein name: Golgi membrane protein 1